# Ifenprodil (INN)
KEGG drug D08064

[Properties]
* Formula: C21H27NO2
* Exact mass: 325.2042
* Mol weight: 325.44

[Efficacy]
* Vasodilator (peripheral), alpha-Adrenergic receptor antagonist

[Targets]
* ADRA1

[Pathways of the targets]
* Neuroactive ligand-receptor interaction (hsa04080)
* Vascular smooth muscle contraction (hsa04270)

[Class]
* Cardiovascular agent
* DG01466  Adrenergic receptor antagonist
* DG01465  alpha-Adrenergic receptor antagonist
* DG01457  alpha1-Adrenergic receptor antagonist
* Neuropsychiatric agent
* DG01498  NMDA receptor antagonist

[Classification]
* Anatomical Therapeutic Chemical (ATC) classification > C CARDIOVASCULAR SYSTEM > C04 PERIPHERAL VASODILATORS > C04A PERIPHERAL VASODILATORS > C04AX Other peripheral vasodilators > C04AX28 Ifenprodil
* Drug groups > Cardiovascular agent > DG01466  Adrenergic receptor antagonist > DG01465  alpha-Adrenergic receptor antagonist > DG01457  alpha1-Adrenergic receptor antagonist > DG00292  Ifenprodil
* Drug groups > Neuropsychiatric agent > DG01498  NMDA receptor antagonist > DG00292  Ifenprodil
* Target-based classification of drugs > G Protein-coupled receptors > Rhodopsin family > Adrenaline > ADRA1

[Comment]
* ATC code: C04AX28
* Chemical structure group: DG00292
* Product (DG00292): D01445<JP>

[Cross-references]
* CAS: 23210-56-2
* PubChem: 96024756
* LigandBox: D08064
* NIKKAJI: J11.459F
